EC 1.14.14.151: premnaspirodiene oxygenase (BRENDA)

Protein in Hyoscyamus muticus: CYP71D55 (A6YIH8) [Takahashi 2007, Wriessnegger 2014]
Natural substrates and products in Hyoscyamus muticus: HPO also catalyzes the equivalent regio-specific (C-2) hydroxylation of several eremophilane-type (decalin ring system) sesquiterpenes, such as with 5-epi-aristolochene [Takahashi 2007]; (+)-valencene + [reduced NADPH-hemoprotein reductase] + O2 -> alpha-nootkatol + beta-nootkatol + [oxidized NADPH-hemoprotein reductase] + H2O (enzyme HPO-mediated biohydroxylation of (+)-valencene) [Wriessnegger 2014]; co-expression of enzyme HPO and cytochrome P450 reductase (CPR) leads to the hydroxylation of externally added (+)-valencene to trans-nootkatol in Pichia pastoris cells [Wriessnegger 2014]
Substrates and products in Hyoscyamus muticus: (-)-vetispiradiene + [reduced NADPH-hemoprotein reductase] + O2 -> solavetivol + [oxidized NADPH-hemoprotein reductase] + H2O (product: solavetivol is also named premnaspirodien-2alpha-ol or (2S,4R,5S,7R)-spirovetiva-1(10),11(12)-dien-2-ol) [Takahashi 2007]; 4-epi-eremophilene + [reduced NADPH-hemoprotein reductase] + O2 -> 4-epieremophilen-2beta-ol + [oxidized NADPH-hemoprotein reductase] + H2O [Takahashi 2007]; 5-epiaristolochene + 3 [reduced NADPH-hemoprotein reductase] + 3 O2 -> 2beta-hydroxy-5-epiaristolochene + 1beta-hydroxy-5-epiaristolochene + 3alpha-hydroxy-5-epiaristolochene + 3 [oxidized NADPH-hemoprotein reductase] + 3 H2O (substrate affinity for 5-epiaristolochene is 2-4times lower than that for valencene or (-)-premnaspirodiene, respectively. HPO catalyzes the conversion of 5-epiaristolochene to four mono-hydroxylated products with 2beta-hydroxy-epiaristolochene comprising greater than 80% of the reaction products, 1beta-hydroxy-epiaristolochene about 5%, 3alpha-hydroxy-epiaristolochene less than 2%, and an unknown mono-hydroxylated product of about 20%) [Takahashi 2007]; cedr-8-ene + [reduced NADPH-hemoprotein reductase] + O2 -> cedr-8-en-15-ol + [oxidized NADPH-hemoprotein reductase] + H2O [Takahashi 2007]; the enzyme fails to convert nootkatol to nootkatone [Takahashi 2007]; valencene + 2 [reduced NADPH-hemoprotein reductase] + 2 O2 -> alpha-nootkatol + beta-nootkatol + 2 [oxidized NADPH-hemoprotein reductase] + 2 H2O [Takahashi 2007]
Cofactors in Hyoscyamus muticus: NADPH-hemoprotein reductase (A flavoprotein containing both FMN and FAD. This enzyme catalyses the transfer of electrons from NADPH, an obligatory two-electron donor, to microsomal P-450 monooxygenases, EC 1.14.14._) [Wriessnegger 2014]
KM in Hyoscyamus muticus: 0.0025 mM for 5-epiaristolochene (mutant enzyme V480I/A484I, product is 2beta-hydroxy-epiaristolochene, in 100 mM Tris-HCl, pH 7.5, at 30°C) [Takahashi 2007]; 0.0033 mM for 5-epiaristolochene (wild type enzyme, product is 2beta-hydroxy-epiaristolochene, in 100 mM Tris-HCl, pH 7.5, at 30°C) [Takahashi 2007]; 0.0043 mM for 5-epiaristolochene (mutant enzyme V482I/A484I, product is 2beta-hydroxy-epiaristolochene, in 100 mM Tris-HCl, pH 7.5, at 30°C) [Takahashi 2007]; 0.0062 mM for (-)-vetispiradiene (mutant enzyme V482I, in 100 mM Tris-HCl, pH 7.5, at 30°C) [Takahashi 2007]; 0.0069 mM for valencene (mutant enzyme V482I, product is beta-nootkatol, in 100 mM Tris-HCl, pH 7.5, at 30°C) [Takahashi 2007]; 0.0074 mM for valencene (wild type enzyme, product is beta-nootkatol, in 100 mM Tris-HCl, pH 7.5, at 30°C) [Takahashi 2007]; 0.0084 mM for (-)-vetispiradiene (mutant enzyme V480I/A484I, in 100 mM Tris-HCl, pH 7.5, at 30°C) [Takahashi 2007]; 0.0121 mM for valencene (mutant enzyme V482I/A484I, product is beta-nootkatol, in 100 mM Tris-HCl, pH 7.5, at 30°C) [Takahashi 2007]; 0.013 mM for (-)-vetispiradiene (mutant enzyme V482I/A484I, in 100 mM Tris-HCl, pH 7.5, at 30°C) [Takahashi 2007]; 0.014 mM for (-)-vetispiradiene (wild type enzyme, in 100 mM Tris-HCl, pH 7.5, at 30°C) [Takahashi 2007]; 0.0179 mM for 5-epiaristolochene (mutant enzyme V482I, product is 2beta-hydroxy-epiaristolochene, in 100 mM Tris-HCl, pH 7.5, at 30°C) [Takahashi 2007]; 0.0192 mM for valencene (mutant enzyme V480I/A484I, product is beta-nootkatol, in 100 mM Tris-HCl, pH 7.5, at 30°C) [Takahashi 2007]
kcat in Hyoscyamus muticus: 0.2 s-1 for 5-epiaristolochene (wild type enzyme, product is 2beta-hydroxy-epiaristolochene, in 100 mM Tris-HCl, pH 7.5, at 30°C) [Takahashi 2007]; 0.7 s-1 for 5-epiaristolochene (mutant enzyme V480I/A484I, product is 2beta-hydroxy-epiaristolochene, in 100 mM Tris-HCl, pH 7.5, at 30°C) [Takahashi 2007]; 1.4 s-1 for 5-epiaristolochene (mutant enzyme V482I, product is 2beta-hydroxy-epiaristolochene, in 100 mM Tris-HCl, pH 7.5, at 30°C) [Takahashi 2007]; 1.9 s-1 for valencene (wild type enzyme, product is beta-nootkatol, in 100 mM Tris-HCl, pH 7.5, at 30°C) [Takahashi 2007]; 2.1 s-1 for (-)-vetispiradiene (wild type enzyme, in 100 mM Tris-HCl, pH 7.5, at 30°C) [Takahashi 2007]; 2.8 s-1 for 5-epiaristolochene (mutant enzyme V482I/A484I, product is 2beta-hydroxy-epiaristolochene, in 100 mM Tris-HCl, pH 7.5, at 30°C) [Takahashi 2007]; 3.8 s-1 for (-)-vetispiradiene (mutant enzyme V482I, in 100 mM Tris-HCl, pH 7.5, at 30°C) [Takahashi 2007]; 5.1 s-1 for valencene (mutant enzyme V482I, product is beta-nootkatol, in 100 mM Tris-HCl, pH 7.5, at 30°C) [Takahashi 2007]; 5.7 s-1 for valencene (mutant enzyme V480I/A484I, product is beta-nootkatol, in 100 mM Tris-HCl, pH 7.5, at 30°C) [Takahashi 2007]; 12.7 s-1 for (-)-vetispiradiene (mutant enzyme V480I/A484I, in 100 mM Tris-HCl, pH 7.5, at 30°C) [Takahashi 2007]; 15.9 s-1 for valencene (mutant enzyme V482I/A484I, product is beta-nootkatol, in 100 mM Tris-HCl, pH 7.5, at 30°C) [Takahashi 2007]; 20.7 s-1 for (-)-vetispiradiene (mutant enzyme V482I/A484I, in 100 mM Tris-HCl, pH 7.5, at 30°C) [Takahashi 2007]
kcat/KM in Hyoscyamus muticus: 60 mM-1 s-1 for 5-epiaristolochene (wild type enzyme, product is 2beta-hydroxy-epiaristolochene, in 100 mM Tris-HCl, pH 7.5, at 30°C) [Takahashi 2007]; 80 mM-1 s-1 for 5-epiaristolochene (mutant enzyme V482I, product is 2beta-hydroxy-epiaristolochene, in 100 mM Tris-HCl, pH 7.5, at 30°C) [Takahashi 2007]; 150 mM-1 s-1 for (-)-vetispiradiene (wild type enzyme, in 100 mM Tris-HCl, pH 7.5, at 30°C) [Takahashi 2007]; 260 mM-1 s-1 for valencene (wild type enzyme, product is beta-nootkatol, in 100 mM Tris-HCl, pH 7.5, at 30°C) [Takahashi 2007]; 280 mM-1 s-1 for 5-epiaristolochene (mutant enzyme V480I/A484I, product is 2beta-hydroxy-epiaristolochene, in 100 mM Tris-HCl, pH 7.5, at 30°C) [Takahashi 2007]; 300 mM-1 s-1 for valencene (mutant enzyme V480I/A484I, product is beta-nootkatol, in 100 mM Tris-HCl, pH 7.5, at 30°C) [Takahashi 2007]; 610 mM-1 s-1 for (-)-vetispiradiene (mutant enzyme V482I, in 100 mM Tris-HCl, pH 7.5, at 30°C) [Takahashi 2007]; 650 mM-1 s-1 for 5-epiaristolochene (mutant enzyme V482I/A484I, product is 2beta-hydroxy-epiaristolochene, in 100 mM Tris-HCl, pH 7.5, at 30°C) [Takahashi 2007]; 740 mM-1 s-1 for valencene (mutant enzyme V482I, product is beta-nootkatol, in 100 mM Tris-HCl, pH 7.5, at 30°C) [Takahashi 2007]; 1310 mM-1 s-1 for valencene (mutant enzyme V482I/A484I, product is beta-nootkatol, in 100 mM Tris-HCl, pH 7.5, at 30°C) [Takahashi 2007]; 1510 mM-1 s-1 for (-)-vetispiradiene (mutant enzyme V480I/A484I, in 100 mM Tris-HCl, pH 7.5, at 30°C) [Takahashi 2007]; 1590 mM-1 s-1 for (-)-vetispiradiene (mutant enzyme V482I/A484I, in 100 mM Tris-HCl, pH 7.5, at 30°C) [Takahashi 2007]
Localisation in Hyoscyamus muticus: microsome [Takahashi 2007]
Variants in Hyoscyamus muticus: A484I (the mutation results in a catalytically compromised enzyme) [Takahashi 2007]; V366S (the mutation dramatically reduces overall enzyme activity) [Takahashi 2007]; V480I/A484I (mutant with improved catalytic efficiency) [Takahashi 2007]; V480S (the mutation improves the kcat for the conversion of (-)-vetispiradiene to solavetivol about 2fold) [Takahashi 2007]; V482I (mutant with improved catalytic efficiency) [Takahashi 2007]; V482I (the mutation improves the kcat for the conversion of (-)-vetispiradiene to solavetivol about 2fold) [Takahashi 2007]; V482I/A484I (the mutant possesses a 5fold improvement in its catalytic efficiency for nootkatol biosynthesis and a 10fold improvement for 2beta-hydroxy-epiaristolochene biosynthesis) [Takahashi 2007]; production of the sesquiterpenoid (+)-nootkatone by metabolic engineering of Pichia pastoris by generation of a strain co-expressing the premnaspirodiene oxygenase of Hyoscyamus muticus (HPO) and the Arabidopsis thaliana cytochrome P450 reductase (CPR) that hydroxylates extracellularly added (+)-valencene. Intracellular production of (+)-valencene by co-expression of valencene synthase from Callitropsis nootkatensis resolves the phase-transfer issues of (+)-valencene. Bi-phasic cultivations of Pichia pastoris result in the production of trans-nootkatol, which is oxidized to (+)-nootkatone by an intrinsic Pichia pastoris activity. Additional overexpression of a Pichia pastoris alcohol dehydrogenase and truncated hydroxy-methylglutaryl-CoA reductase (tHmg1p) significantly enhances the (+)-nootkatone yield to 208 mg/l cell culture in bioreactor cultivations. After 12 h of biotransformation about 50% of added (+)-valencene is converted to (+)-nootkatone without residual trans-nootkatol or ot herby-products, but with a moderate overall yield of 48% due to high substrate loss overtime. HPO,CPR and ADH-C3 protein levels are only marginally decreased by co-overexpression of tHMG1 [Wriessnegger 2014]
Cloning in Hyoscyamus muticus: expressed in WAT11 yeast strain [Takahashi 2007]; co-expression of C-terminally FLAG-tagged premnaspirodiene oxygenase of Hyoscyamus muticus (HPO) and the Arabidopsis thaliana cytochrome P450 reductase (CPR) in Pichia pastoris strains ADH-C1 and -C3 [Wriessnegger 2014]
Names used in Hyoscyamus muticus: HPO [Takahashi 2007, Wriessnegger 2014]; CYP71D55 (gene name, UniProt) [Wriessnegger 2014]

Protein in Oryza sativa Japonica Group: cv. Jinbaek [Nino 2016]
Cofactors in Oryza sativa Japonica Group: cytochrome P450 [Nino 2016]; heme [Nino 2016]; NADPH-hemoprotein reductase A flavoprotein containing both FMN and FAD. This enzyme catalyses the transfer of electrons from NADPH, an obligatory two-electron donor, to microsomal P-450 monooxygenases, EC 1.14.14._ [Nino 2016]
Function in Oryza sativa Japonica Group: overexpression of rice premnaspirodiene oxygenase reduces the infection rate of Xanthomonas oryzae pv. oryzae. Gene OsCYP71 does not contain a signal peptide [Nino 2016]
Source tissue in Oryza sativa Japonica Group: leaf young leaves [Nino 2016]
Cloning in Oryza sativa Japonica Group: gene OsCYP71, DNA and amino acid seuence determination and analysis, sequence comparisons and phylogenetic analysis. Overexpression of full-length cDNA of premnaspirodiene oxygenase from Oryza sativa subsp. japonica in the wild-type, Dongjin, which is susceptible to bacterial blight Korean strain K2, transformed via Agrobacterium tumefaciens strain EHA105 reduces the infection rate of Xanthomonas oryzae pv. oryzae [Nino 2016]
Names used in Oryza sativa Japonica Group: OsCYP71 [Nino 2016]

References:
[Takahashi 2007] Takahashi, S.; Yeo, Y.S.; Zhao, Y.; O'Maille, P.E.; Greenhagen, B.T.; Noel, J.P.; Coates, R.M.; Chappell, J. Functional characterization of premnaspirodiene oxygenase, a cytochrome P450 catalyzing regio- and stereo-specific hydroxylations of diverse sesquiterpene substrates (2007), J. Biol. Chem., 282, 31744-31754.
[Nino 2016] Nino, M.; Song, J.; Nogoy, F.; Kim, M.; Jung, Y.; Kang, K.; Nou, I.; Cho, Y. Overexpression of rice premnaspirodiene oxygenase reduces the infection rate of Xanthomonas oryzae pv. oryzae (2016), J. Plant Biotechnol., 43, 422-431 .
[Wriessnegger 2014] Wriessnegger, T.; Augustin, P.; Engleder, M.; Leitner, E.; Mueller, M.; Kaluzna, I.; Schuermann, M.; Mink, D.; Zellnig, G.; Schwab, H.; Pichler, H. Production of the sesquiterpenoid (+)-nootkatone by metabolic engineering of Pichia pastoris (2014), Metab. Eng., 24, 18-29 .